# probable purine-binding chemotaxis protein (PA1464); also called cheW

Organism: Pseudomonas aeruginosa PAO1
Location: Cytoplasmic
General function: chemotaxis, signal transduction
Specific function: signal transducer activity